RSPO1
Organism: Homo sapiens
Protein name: R-spondin-1

Receptors in cell-cell communication lists:
LGR5 (Leucine-rich repeat-containing G protein-coupled receptor 5): listed by Baccin 2019 (via LIANA), CellPhoneDB (via LIANA), CellPhoneDB v5, CellTalkDB, Cellinker (via LIANA), ConnectomeDB2025, EMBRACE (via LIANA), Guide to Pharmacology (via LIANA), HPMR (via LIANA), ICELLNET v2, LIANA consensus, LRdb, NicheNet v1, NicheNet v2, OmniPath ligrecextra, Ramilowski 2015, connectomeDB2020, iTALK; Signaling by R-spondin; ligand-receptor; Wnt pathway; secreted ligand; literature supported; stimulation; PMID 21693646, 21727895, 23809763, 24349440, 23756651
LGR6 (Leucine-rich repeat-containing G protein-coupled receptor 6): listed by Baccin 2019 (via LIANA), CellPhoneDB (via LIANA), CellPhoneDB v5, CellTalkDB, Cellinker (via LIANA), ConnectomeDB2025, EMBRACE (via LIANA), Guide to Pharmacology (via LIANA), ICELLNET v2, LIANA consensus, LRdb, NicheNet v1, NicheNet v2, OmniPath ligrecextra, Ramilowski 2015, Raredon 2019, connectomeDB2020, iTALK; Signaling by R-spondin; ligand-receptor; Wnt pathway; secreted ligand; literature supported; stimulation; WNT; PMID 21727895, 21693646, 24349440
LGR4 (Leucine-rich repeat-containing G protein-coupled receptor 4): listed by Baccin 2019 (via LIANA), CellPhoneDB (via LIANA), CellPhoneDB v5, CellTalkDB, Cellinker (via LIANA), ConnectomeDB2025, EMBRACE (via LIANA), Guide to Pharmacology (via LIANA), ICELLNET v2, LIANA consensus, LRdb, NicheNet v1, NicheNet v2, OmniPath ligrecextra, Ramilowski 2015, connectomeDB2020, iTALK; Signaling by R-spondin; ligand-receptor; Wnt pathway; secreted ligand; literature supported; stimulation; PMID 21693646, 21727895, 24050775, 24225776, 29752411, 23756652, 25504990, 24165923, 24349440
LRP6 (Low-density lipoprotein receptor-related protein 6): listed by Baccin 2019 (via LIANA), CellTalkDB, Cellinker (via LIANA), ConnectomeDB2025, EMBRACE (via LIANA), LIANA consensus, LRdb, NicheNet v1, NicheNet v2, OmniPath ligrecextra, Ramilowski 2015, connectomeDB2020, iTALK; secreted ligand; literature supported; stimulation; PMID 18400942, 16543246, 17804805, 17976036
ZNRF3 (E3 ubiquitin-protein ligase ZNRF3): listed by Baccin 2019 (via LIANA), CellCall (via LIANA), CellTalkDB, Cellinker (via LIANA), ConnectomeDB2025, EMBRACE (via LIANA), LIANA consensus, LRdb, OmniPath ligrecextra, Ramilowski 2015, connectomeDB2020, iTALK; secreted ligand; inferred from the human pair; literature supported; inhibition; PMID 24349440, 22575959, 24050775, 29752411, 25504990, 23151663, 29405118, 24165923
FZD8 (Frizzled-8): listed by CellTalkDB, ConnectomeDB2025, EMBRACE (via LIANA), LIANA consensus, LRdb, NicheNet v2, OmniPath ligrecextra, Ramilowski 2015, iTALK; inferred from the human pair; putative; PMID 32196115, 16543246, 17976036
RNF43 (E3 ubiquitin-protein ligase RNF43): listed by CellCall (via LIANA), Cellinker (via LIANA), LIANA consensus, NicheNet v2
KREMEN1 (Kremen protein 1): listed by ConnectomeDB2025, NicheNet v1; predicted; PMID 17804805
KREMEN1+LRP6: listed by CellPhoneDB v5, ICELLNET v2; Signaling by R-spondin; ligand-receptor; Wnt pathway; PMID 17804805
LRP6+FZD8: listed by CellPhoneDB v5; Signaling by R-spondin; ligand-receptor
SORL1 (Sortilin-related receptor): listed by NicheNet v1; predicted
WNT1 (Proto-oncogene Wnt-1): listed by OmniPath ligrecextra; stimulation; PMID 17976036
WNT10A (Protein Wnt-10a): listed by OmniPath ligrecextra; stimulation
WNT10B (Protein Wnt-10b): listed by OmniPath ligrecextra; stimulation
WNT16 (Protein Wnt-16): listed by OmniPath ligrecextra; stimulation
WNT2 (Protein Wnt-2): listed by OmniPath ligrecextra; stimulation
WNT2B (Protein Wnt-2b): listed by OmniPath ligrecextra; stimulation
WNT3 (Proto-oncogene Wnt-3): listed by OmniPath ligrecextra; stimulation
WNT3A (Protein Wnt-3a): listed by OmniPath ligrecextra; stimulation
WNT4 (Protein Wnt-4): listed by OmniPath ligrecextra; stimulation
WNT6 (Protein Wnt-6): listed by OmniPath ligrecextra; stimulation
WNT7A (Protein Wnt-7a): listed by OmniPath ligrecextra; stimulation
WNT7B (Protein Wnt-7b): listed by OmniPath ligrecextra; stimulation
WNT8A (Protein Wnt-8a): listed by OmniPath ligrecextra; stimulation
WNT8B (Protein Wnt-8b): listed by OmniPath ligrecextra; stimulation
WNT9A (Protein Wnt-9a): listed by OmniPath ligrecextra; stimulation
WNT9B (Protein Wnt-9b): listed by OmniPath ligrecextra; stimulation